Equation: beta-D-fructose 1-phosphate + ATP = beta-D-fructose 1,6-bisphosphate + ADP + H(+)
Participants:
- beta-D-fructose 1-phosphate [β-D-fructofuranose 1-phosphate(2−)]: CHEBI:138881; formula C6H11O9P, charge -2; SMILES O=P([O-])([O-])OC[C@@]1(O)O[C@H](CO)[C@@H](O)[C@@H]1O
- ATP [ATP(4−)]: CHEBI:30616; formula C10H12N5O13P3, charge -4; SMILES Nc1ncnc2c1ncn2[C@@H]1O[C@H](COP(=O)([O-])OP(=O)([O-])OP(=O)([O-])[O-])[C@@H](O)[C@H]1O
- beta-D-fructose 1,6-bisphosphate [β-D-fructofuranose 1,6-bisphosphate(4−)]: CHEBI:32966; formula C6H10O12P2, charge -4; SMILES O=P([O-])([O-])OC[C@H]1O[C@](O)(COP(=O)([O-])[O-])[C@@H](O)[C@@H]1O
- ADP [ADP(3−)]: CHEBI:456216; formula C10H12N5O10P2, charge -3; SMILES Nc1ncnc2c1ncn2[C@@H]1O[C@H](COP(=O)([O-])OP(=O)([O-])[O-])[C@@H](O)[C@H]1O
- H(+) [hydron]: CHEBI:15378; formula H, charge 1; SMILES [H+]
Reaction SMILES (left to right): O=P([O-])([O-])OC[C@@]1(O)O[C@H](CO)[C@@H](O)[C@@H]1O.NC1=NC=NC2=C1N=CN2[C@@H]1O[C@H](COP(=O)([O-])OP(=O)([O-])OP(=O)([O-])[O-])[C@@H](O)[C@H]1O>>O=P([O-])([O-])OC[C@H]1O[C@](O)(COP(=O)([O-])[O-])[C@@H](O)[C@@H]1O.NC1=NC=NC2=C1N=CN2[C@@H]1O[C@H](COP(=O)([O-])OP(=O)([O-])[O-])[C@@H](O)[C@H]1O.[H+]
Status: approved, chemically balanced.

Enzymes curated in Swiss-Prot (13 proteins, 13 organisms):
- Escherichia coli (strain K12): fruK (P0AEW9; experimental; PMID:10833389)
- Haloferax volcanii (strain ATCC 29605 / DSM 3757 / JCM 8879 / NBRC 14742 / NCIMB 2012 / VKM B-1768 / DS2) (Halobacterium volcanii): pfkB (D4GYE6; experimental; PMID:22493022)
- Xanthomonas campestris pv. campestris (strain ATCC 33913 / DSM 3586 / NCPPB 528 / LMG 568 / P 25): fruK (P23354; experimental; PMID:1655739)
- Bacillus subtilis (strain 168): fruK (O31714; by similarity)
- Borreliella burgdorferi (strain ATCC 35210 / DSM 4680 / CIP 102532 / B31) (Borrelia burgdorferi): fruK (O51575; by similarity)
- Escherichia coli O157:H7: fruK (P0AEX1; by similarity)
- Escherichia coli O6:H1 (strain CFT073 / ATCC 700928 / UPEC): fruK (P0AEX0; by similarity)
- Haemophilus influenzae (strain ATCC 51907 / DSM 11121 / KW20 / Rd): fruK (P44330; by similarity)
- Mycoplasmoides genitalium (strain ATCC 33530 / DSM 19775 / NCTC 10195 / G37) (Mycoplasma genitalium): fruK (Q49396; by similarity)
- Mycoplasmoides pneumoniae (strain ATCC 29342 / M129 / Subtype 1) (Mycoplasma pneumoniae): fruK (P75038; by similarity)
- Rhodobacter capsulatus (Rhodopseudomonas capsulata): fruK (P23386; by similarity)
- Shigella flexneri: fruK (P0AEX2; by similarity)
- Vibrio cholerae serotype O1 (strain ATCC 39315 / El Tor Inaba N16961): fruk (Q9KM71; by similarity)

Literature: PMID:4222878, PMID:4242639

Enzyme classification: EC 2.7.1.56, 1-phosphofructokinase
Gene Ontology function: GO:0008662 1-phosphofructokinase activity
Cross-references: EcoCyc 1PFRUCTPHOSN-RXN; MetaCyc 1PFRUCTPHOSN-RXN; KEGG R02071
Rhea entry RHEA:14213.
